Complex: NR4A1-RXRA complex
Species: Homo sapiens
Database: CORUM
Description: In response to apoptotic stimulus, Nur77 (NR4A1) translocates from the nucleus to the cytoplasm, where it targets mitochondria to induce apoptosis. The translocation of Nur77 requires its heterodimerization with RXRalpha. Nur77 mitochondrial targeting and its induction of cytochrome c release and apoptosis are suppressed by RXR ligands such as 9-cis-retinoic acid. The migration of NR4A1-RXRA complex from the nucleus to the cytoplasm is CRM1 dependent.
Synonyms: NR4A1-NR2B1 complex
Functions: nucleus; cytoplasm; mitochondrion; regulation of DNA-templated transcription; apoptotic process; cellular response to hormone stimulus; cellular response to retinoic acid
Drugs: Whereas ligand-dependent RXRA activity is inhibited by RARA in JEG-3 cells, 9-cis retinoic acid promotes the transcriptional activation activity of the NR4A2(NURR1)-RXRA complex and the RXRA-NR4A1 (NGFI-B) complex (PMID: 7705655).
Cell line: LNCaP prostate cancer cells; HEK293T cells
Purification: anti tag coimmunoprecipitation; confocal microscopy
Reference: PMID 15509776

Subunits (2):
- RXRA (retinoid X receptor alpha): Retinoic acid receptor RXR-alpha
- NR4A1 (nuclear receptor subfamily 4 group A member 1): Nuclear receptor subfamily 4immunitygroup A member 1
